Increase, Reactive oxygen species leads to Decrease, Vascular integrity
Key event relationship 3680, AOP-Wiki
Upstream event: Increase, Reactive oxygen species
Downstream event: Decrease, Vascular integrity

Part of:
- Peroxisome proliferator-activated receptor alpha activation leading to early life stage mortality via increased reactive oxygen species production (AOP 613)